Relations of Homo sapiens IL5 in Comparative Toxicogenomics Database, through Pathway Commons
Gene-to-gene relations here were derived automatically, often by joining two papers through a shared chemical. They need not mean that one gene acts on the other.

IL5 catalyses a step that follows the step catalysed by ALOX5AP [PMID 9378992]; LTC4S [PMID 9378992, 10666225]; PLA2G5 [PMID 9378992, 9495842].
IL5 catalyses a step that precedes the step catalysed by AGT [PMID 17666345, 18206661]; IFNG [PMID 18206661, 28242320, 34352350]; IL1B [PMID 12797483]; INS [PMID 18206661, 20960276, 26364587]; MPO [PMID 18206661, 34085520]; NOS3 [PMID 18206661, 20562903]; SOD2 [PMID 15964507, 16619034, 17895890, 18930813, 19265433, 21355852 and 1 more]; TNF [PMID 18206661, 32613688].
IL5 changes the state of ATP5PF [PMID 12797483, 15949477]; BCL2 [PMID 12797483, 17136320]; BID [PMID 12797483, 15126337, 18206661, 19464277, 23660334]; CASP3 [PMID 10222263, 12797483, 15126337, 18206661, 19464277, 23660334 and 1 more]; CASP7 [PMID 10222263, 18206661]; CCL2 [PMID 19158351]; CCL5 [PMID 13678430, 18206661]; CXCL10 [PMID 13678430, 18206661]; CYCS [PMID 10222263, 10356289, 10358093, 18206661]; EPO [PMID 18776917]; GUCY1A1 [PMID 18206661]; GUCY1B1 [PMID 18206661]; HPRT1 [PMID 18206661, 22303861, 28454271]; IDO1 [PMID 16834326, 18206661]; IFNG [PMID 13678430, 18206661]; IL10 [PMID 13678430, 18206661]; IL2 [PMID 12797483, 22429591]; MMP2 [PMID 11929863, 12797483, 17561096]; MT1A [PMID 10548558, 18206661]; PARP1 [PMID 10811113, 12797483, 15126337, 16024610, 18206661, 24100277]; PRNP [PMID 12797483, 19697239]; PTK2 [PMID 9388267, 9706149, 9755104, 10811113, 10828028, 12606818 and 13 more]; SERPINE1 [PMID 11681624]; TGFB1 [PMID 19268487]; TK1 [PMID 18206661, 22303861, 28454271].
IL5 changes the state of TNF [PMID 13678430, 18206661]; TP53 [PMID 12797483, 17136320, 22886373].
IL5 controls consumption of diquat; ethanol [PMID 12797483, 18206661]; paraquat.
IL5 controls expression of IL5RA; TGFB1.
IL5 controls production of nitric oxide [PMID 18206661]; reactive oxygen species [PMID 12797483]; superoxide.
IL5 has its expression controlled by IL4; TNF; TSC22D3 [PMID 16243713].
IL5 has its state changed by ABCC2 [PMID 13678430, 26588473, 29681089, 32725971]; ACE [PMID 14738173, 15788148]; ADRB2 [PMID 15788148, 17369603]; AGT [PMID 13678430, 29084084]; AGTR1 [PMID 26588473, 26599707, 32725971]; AKR1C1 [PMID 19879285, 36399404]; AKR1C3 [PMID 19879285, 36399404]; ANXA1 [PMID 15788148, 21777521]; APP [PMID 26588473, 32725971, 33971107]; BDNF [PMID 13678430, 17172126]; BICD1 [PMID 26588473, 31846791, 32725971]; CAT [PMID 10899936, 15788148, 26588473, 30477822, 32725971]; CAV1 [PMID 13678430, 18296501]; CD28 [PMID 13678430, 14607919]; CDH13 [PMID 26588473, 30476760, 32725971]; CPD [PMID 13678430, 21688280]; CPS1 [PMID 13678430, 14718356]; CRH [PMID 2831029, 8888355, 15663561, 20570051]; CSF1 [PMID 8193360, 13678430]; CSF1R [PMID 7884313, 13678430]; CSF2 [PMID 8193360, 13678430]; CYP11B1 [PMID 15663561, 16054388, 19900470, 22172629]; CYP1A1 [PMID 26588473, 29627601, 29681089, 32725971]; CYP1A2 [PMID 26588473, 29681089, 32725971]; CYP2B6 [PMID 26588473, 29681089, 32725971].
IL5 has its state changed by CYP2C19 [PMID 26588473, 29681089, 32725971]; CYP2D6 [PMID 26588473, 29681089, 32725971]; CYP2E1 [PMID 13678430, 18845238]; CYP3A4 [PMID 15663561, 24246759]; DDAH2 [PMID 13678430, 32135237]; DUSP1 [PMID 15788148, 21911040]; EDN1 [PMID 11187978, 13678430]; EGF [PMID 15788148, 17805209]; ESR1 [PMID 13678430, 18296501]; F2 [PMID 8408661, 13678430, 22244921]; FGF20 [PMID 12360478, 15788148]; GCLM [PMID 12975258, 13678430]; GEMIN4 [PMID 26588473, 32725971]; GRB14 [PMID 26588473, 27281273, 32725971]; GSTM2 [PMID 10905636, 15788148]; GSTM3 [PMID 10905636, 15788148]; GSTP1 [PMID 15663561, 22228263, 24117884, 24246759, 26588473, 30477822 and 1 more]; HIF1A [PMID 15788148, 20042640]; HLA-DRB1 [PMID 13678430, 17075829]; HMOX1 [PMID 13678430, 15788148, 19428335, 20888885, 22155307]; HPGD [PMID 15788148, 19584167]; HSD11B1 [PMID 15663561, 15877012, 16054388, 16751407, 22178014, 23264615 and 1 more]; IFNG [PMID 10205001, 11161985, 11520904, 11529938, 11907163, 12244038 and 11 more]; IL10 [PMID 7582491, 12548226, 15788148]; IL1A [PMID 8218930, 13678430, 15167967, 15788148, 16968468, 21513769].
IL5 has its state changed by IL1B [PMID 1515551, 7519435, 7582491, 8903404, 8982730, 9266823 and 47 more]; IL1F10 [PMID 26588473, 31846791, 32725971]; IL1RN [PMID 26588473, 31846791, 32725971]; IL4 [PMID 12115740, 13678430]; IL6 [PMID 25133672, 26588473, 26911440, 32725971]; INS [PMID 13678430, 16373398, 23504962, 28951307]; KCNQ1 [PMID 26588473, 27281273, 32725971]; KNG1 [PMID 10535458, 12672649, 13678430]; LEP [PMID 9312173, 13678430]; MIR149 [PMID 26588473, 32725971, 34331613]; MPO [PMID 22331489, 25531135]; NAT2 [PMID 26588473, 29681089, 32725971]; NOS1 [PMID 10206825, 10956627, 13678430, 17098364, 25766886]; NOS2 [PMID 8975779, 9288130, 9706149, 9743513, 10188978, 10450786 and 62 more]; NOS3 [PMID 10956627, 11740345, 12677255, 13678430, 15207323, 15956360 and 12 more]; NOX5 [PMID 13678430, 18556569]; NQO1 [PMID 13678430, 17490654]; NR3C1 [PMID 15663561, 17716631]; NR3C2 [PMID 15663561, 16566900]; OXT [PMID 15663561, 16554389]; PDGFA [PMID 15788148, 19201774]; PIK3CA [PMID 13678430, 25601987]; PLD1 [PMID 15788148, 17640750]; PLD2 [PMID 15788148, 17640750]; POMC [PMID 2831029, 9881897, 15663561, 16551645, 21332028, 21396343 and 1 more].
IL5 has its state changed by PPARG [PMID 13678430, 16527820]; PRKAA1 [PMID 13678430, 20580385]; PRKAA2 [PMID 26588473, 29753072, 32725971]; PRL [PMID 13678430, 21688280]; PSEN1 [PMID 26588473, 32725971, 33971107]; PTGES [PMID 15788148, 17369862, 19428335, 20042640]; PTGES2 [PMID 15788148]; PTGS1 [PMID 10231640, 10718109, 14508638, 15788148, 16894348, 17084486 and 1 more]; PTGS2 [PMID 7575673, 8621535, 8662662, 9266823, 9705326, 10231640 and 56 more]; PTPRD [PMID 26588473, 27281273, 32725971]; SIRT1 [PMID 15788148, 20844277, 23257246]; SLC7A7 [PMID 11544277, 13678430]; SLC8A1 [PMID 10329968, 15059101]; SLCO1B1 [PMID 26588473, 29681089, 32725971]; SLCO1B3 [PMID 26588473, 29681089, 32725971]; SOD1 [PMID 12489993, 13678430]; SOD2 [PMID 11929863, 13678430, 14514642, 15788148, 20110409, 23964924 and 3 more]; SRC [PMID 13678430, 18296501]; TAB2 [PMID 26588473, 32725971]; TBX19 [PMID 15663561, 16390921]; TNF [PMID 1515551, 1993070, 9576062, 12723939, 12743569, 13678430 and 20 more]; TRPV1 [PMID 26588473, 26599707, 32725971]; UBE2E2 [PMID 26588473, 27281273, 32725971]; VEGFA [PMID 15788148, 21681689]; VPS26A [PMID 26588473, 27281273, 32725971].
IL5 has its state changed by XDH [PMID 13678430, 20888885]; XPC [PMID 26588473, 26655675, 32725971].
IL5 is affected by 1-Aminopyrene [PMID 19879285]; 2,3,7,8-tetrachlorodibenzodioxine [PMID 12167310, 17942748, 28351761]; 2-[cyclohexyl(oxo)methyl]-3,6,7,11b-tetrahydro-1H-pyrazino[2,1-a]isoquinolin-4-one [PMID 15213147]; 3,3',4,4',5-pentachlorobiphenyl [PMID 28351761]; 3-isobutyl-1-methyl-7H-xanthine [PMID 11886533, 16238794]; 9-cis-retinoic acid [PMID 17118196]; Calcimycin [PMID 1371491, 12789233]; Chitosamine [PMID 21284687]; Copper [PMID 20931265]; Dasatinib [PMID 17962511]; Delta(9)-tetrahydrocannabinol [PMID 12446015]; Dimaprit [PMID 17346280]; Dithiothreitol [PMID 7957178]; Glucosamine [PMID 21284687]; ICI 118551 [PMID 16238794]; Itraconazole [PMID 11886533, 15284827]; Monocyte locomotion inhibitory factor [PMID 16374615]; N-[2-(4-bromocinnamylamino)ethyl]isoquinoline-5-sulfonamide [PMID 11886533]; N-acetyl-L-cysteine [PMID 26138014]; Resveratrol [PMID 18776917]; S-(1,2-dichlorovinyl)-L-cysteine [PMID 35811015]; S-nitrosoglutathione [PMID 13678430]; SR 144528 [PMID 12446015]; Silver [PMID 17996693]; Terfenadine [PMID 10469039, 12925206].
IL5 is affected by Vitamin E [PMID 16797527]; acetone [PMID 21252390]; aflatoxin B1 [PMID 27153756]; albuterol [PMID 16238794]; alclometasone dipropionate [PMID 11407316]; all-trans-retinoic acid [PMID 10224351, 17118196]; aripiprazole [PMID 31476115]; asbestos [PMID 22398240]; atrazine [PMID 10883730, 12504806, 15319175]; beclomethasone [PMID 7988651, 10813552, 11167953]; benzo[a]pyrene [PMID 27901495, 28351761]; betamethasone valerate [PMID 11407316]; bis(2-chloroethyl) sulfide [PMID 17620002]; bisphenol A [PMID 31601247]; bucladesine [PMID 11886533]; cadmium dichloride [PMID 26138014]; caffeine [PMID 28089782]; cannabidiol [PMID 31250491]; cannabinoid [PMID 31250491]; cetirizine [PMID 15061398]; clobenpropit [PMID 17346280]; clozapine [PMID 17346280]; colforsin daropate hydrochloride [PMID 11886533]; cordycepin [PMID 19051361]; corticosteroid hormone [PMID 10224351].
IL5 is affected by cortisol [PMID 15663561, 15826950]; cyclosporin A [PMID 1371491, 7540862, 7988651, 15663561, 17475810]; desloratadine [PMID 15061398]; dexamethasone [PMID 7540862, 7988651, 10596698, 10883730, 11724761, 12504806 and 7 more]; diclofenac [PMID 15663561]; diuron [PMID 10883730]; emamectin benzoate [PMID 36269090]; epinastine [PMID 16534218]; fisetin [PMID 12789233]; fluticasone [PMID 10075860, 15634547]; fragrance [PMID 24768652]; glucocorticoid [PMID 15835818]; hexachlorobenzene [PMID 15319175]; hexachlorocyclohexane [PMID 15319175]; histamine; hydroxytyrosol [PMID 16797527]; ionomycin [PMID 12884291, 17475810, 17572062, 17685462]; kaempferol [PMID 12789233, 16797527]; ketoconazole [PMID 11886533, 15284827]; leukotriene D4 [PMID 15947480]; linoleic acid [PMID 16305726]; lipopolysaccharide [PMID 17079650, 18437699, 19428942, 35811015]; miconazole [PMID 11886533, 15284827]; montelukast [PMID 14619337, 15061398]; nickel atom [PMID 15059101, 24768652, 25583101].
IL5 is affected by nickel dichloride [PMID 18437699]; nickel sulfate [PMID 10929769, 15270870, 15347381, 15663561, 19572476]; nitric oxide [PMID 13678430]; nitric oxide donor [PMID 13678430]; nitrososulfamethoxazole [PMID 22331489]; o-anisidine [PMID 28089782]; oligosaccharide [PMID 15526371]; ozone [PMID 10226068, 27058360, 31476115]; phorbol 13-acetate 12-myristate [PMID 1371491, 12884291, 16116958, 16374615, 17475810, 17572062 and 1 more]; phthalic anhydride [PMID 21252390]; pomalidomide [PMID 15292067]; prednisolone [PMID 15821026]; prednisone [PMID 12722970, 15523430]; prostaglandin E2 [PMID 15788148]; quercetin [PMID 12789233, 16797527]; ribavirin [PMID 10190717, 10770762]; ruxolitinib [PMID 32725971]; sodium arsenite [PMID 29301061]; sodium dichromate [PMID 17685462]; staurosporine [PMID 12562334]; tacrolimus hydrate [PMID 1371491, 7540862, 11407316, 15948978]; terbinafine [PMID 11886533, 15284827]; thiazoles [PMID 7957178]; thimerosal [PMID 17079650]; thiosemicarbazone [PMID 20931265].
IL5 is affected by titanium dioxide [PMID 19695317]; tolnaftate [PMID 11886533, 15284827]; troglitazone [PMID 12644321]; valproic acid [PMID 15794184].
IL5 is in a complex with IL5RA [PMID 14564341, 15561601].